glucosamine-phosphate N-acetyltransferase
KEGG ortholog K00621
Symbol: GNPNAT1, GNA1
EC: 2.3.1.4

[Reactions catalysed]
  Acetyl-CoA + D-Glucosamine 6-phosphate <=> CoA + N-Acetyl-D-glucosamine 6-phosphate (R02058)

[Pathways]
  Amino sugar and nucleotide sugar metabolism (map00520)
  Metabolic pathways (map01100)
  Biosynthesis of nucleotide sugars (map01250)

[Modules]
  UDP-GlcNAc biosynthesis, eukaryotes, Fru-6P => UDP-GlcNAc (M00892)

[Functional classification]
  Enzymes > 2. Transferases > 2.3  Acyltransferases > 2.3.1  Transferring groups other than aminoacyl groups > 2.3.1.4  glucosamine-phosphate N-acetyltransferase

[Genes in model organisms]
  Homo sapiens (human): GNPNAT1
  Mus musculus (house mouse): Gnpnat1
  Drosophila melanogaster (fruit fly): Gnpnat
  Caenorhabditis elegans (nematode): gna-1, gna-2
  Saccharomyces cerevisiae (budding yeast): GNA1
  Arabidopsis thaliana (thale cress): GNA1
  Rattus norvegicus (rat): Gnpnat1, Gnpnat1-ps1
  Danio rerio (zebrafish): gnpnat1
  Schizosaccharomyces pombe (fission yeast): gna1
  Oryza sativa japonica (Japanese rice): GNA1, OsJ_08156

[Cross-references]
  COG: COG0454
  GO: 0004343

[References]
  Wang J et al. Acceptor substrate binding revealed by crystal structure of human glucosamine-6-phosphate N-acetyltransferase 1. FEBS Lett 582:2973-8 (2008) doi:10.1016/j.febslet.2008.07.040
